Reaction: glycine + S-(Hydroxyphenylacetothiohydroximoyl)-L-cysteine = (Z)-1-(L-cysteinylglycin-S-yl)-N-hydroxy-2-(4-hydroxyphenyl)ethan-1-imine + H2O
Mass and charge balanced.

The same reaction in each source database:
- MetaCyc: (Z)-1-(L-cysteinylglycin-S-yl)-N-hydroxy-2-(4-hydroxyphenyl)ethan-1-imine + H2O => (Z)-1-(L-cystein-S-yl)-N-hydroxy-2-(4-hydroxyphenyl)ethan-1-imine + glycine
- ModelSEED: H2O + (E)-1-(L-cysteinylglycin-S-yl)-N-hydroxy-2-(4-hydroxyphenyl)ethan-1-imine = Glycine + S-(Hydroxyphenylacetothiohydroximoyl)-L-cysteine

Names: cysteinylglycine-S-conjugate dipeptidase
EC numbers: 3.4.13.23 (cysteinylglycine-S-conjugate dipeptidase)
Source identifiers: MetaCyc RXN-19595, ModelSEED rxn43418
MetaNetX MNXR185139
